Left side:
- AH2 [hydrogen donor]: CHEBI:17499; formula H2R, charge 0; SMILES [H]*[H]
- 2 x S-adenosyl-L-methionine [S-adenosyl-L-methionine zwitterion]: CHEBI:59789; formula C15H23N6O5S, charge 1; SMILES C[S+](CC[C@H]([NH3+])C(=O)[O-])C[C@H]1O[C@@H](n2cnc3c(N)ncnc32)[C@H](O)[C@@H]1O
Right side:
- 2 x 5'-deoxyadenosin-5'-yl radical: CHEBI:231878; formula C10H12N5O3, charge 0; SMILES [CH2][C@H]1O[C@@H](n2cnc3c(N)ncnc32)[C@H](O)[C@@H]1O
- 2 x L-methionine [L-methionine zwitterion]: CHEBI:57844; formula C5H11NO2S, charge 0; SMILES CSCC[C@H]([NH3+])C(=O)[O-]
- 2 x H(+) [hydron]: CHEBI:15378; formula H, charge 1; SMILES [H+]
- A [hydrogen acceptor]: CHEBI:13193; formula R, charge 0; SMILES *
Reaction SMILES (left to right): [H]*[H].C[S+](CC[C@H]([NH3+])C(=O)[O-])C[C@H]1O[C@@H](N2C=NC3=C2N=CN=C3N)[C@H](O)[C@@H]1O.C[S+](CC[C@H]([NH3+])C(=O)[O-])C[C@H]1O[C@@H](N2C=NC3=C2N=CN=C3N)[C@H](O)[C@@H]1O>>[CH2][C@H]1O[C@@H](N2/C=N\C3=C2N=CN=C3N)[C@H](O)[C@@H]1O.[CH2][C@H]1O[C@@H](N2/C=N\C3=C2N=CN=C3N)[C@H](O)[C@@H]1O.CSCC[C@H]([NH3+])C(=O)[O-].CSCC[C@H]([NH3+])C(=O)[O-].*.[H+].[H+]
Status: approved, chemically balanced.

Enzymes curated in Swiss-Prot (1 proteins, 1 organisms):
- Priestia megaterium (Bacillus megaterium): oxsB, 4'-phospho-dehydrooxetanocin synthase (O24770; physiological direction left-to-right; experimental; PMID:28346939, PMID:33560833)

Literature: PMID:36719327

These participants make up RHEA:81411: AH2 + 2 S-adenosyl-L-methionine = 2 5'-deoxyadenosin-5'-yl radical + 2 L-methionine + A + 2 H(+)
Cross-references: MetaCyc RXN-24393; KEGG R13373
Comment: RHEA:81411 part of RHEA:81407
